dysprosium oxide
Homo sapiens, Comparative Toxicogenomics Database, MeSH C030582

Effects on cell and tissue processes:
- dysprosium oxide results in decreased ATP biosynthetic process, in Epithelial Cells, Cell Line, Tumor (PMID 27255187)
- dysprosium oxide results in increased cell death, in Epithelial Cells, Cell Line, Tumor (PMID 27255187)
- dysprosium oxide results in increased reactive oxygen species biosynthetic process, in Human Umbilical Vein Endothelial Cells (PMID 27255187)
